NR0B2 (nuclear receptor subfamily 0 group B member 2)
Homo sapiens, TRRUST v2

Content: regulatory links found by sentence-based text mining and checked by hand

Activated targets (1):
- PTGS2 (prostaglandin-endoperoxide synthase 2): PMID 21613300

Repressed targets (2):
- E2F1 (E2F transcription factor 1): PMID 18657049
- PCK2 (phosphoenolpyruvate carboxykinase 2, mitochondrial): PMID 17094771, 15358835

Targets, direction not stated (5):
- CYP27A1 (cytochrome P450 family 27 subfamily A member 1): PMID 15581596
- G6PC1 (glucose-6-phosphatase catalytic subunit 1): PMID 15358835
- CYP7A1 (cytochrome P450 family 7 subfamily A member 1): PMID 15358835, 15581596
- APOC3 (apolipoprotein C3): PMID 20516075
- CYP8B1 (cytochrome P450 family 8 subfamily B member 1): PMID 15581596
